SynGO synapse annotation of Dnajb1
Organism: Rattus norvegicus
Type: Gene Ontology causal activity model
Rationale: Fig.2: "Detection of HSP70 and Hsp40 in the PSD fractions prepared from various parts of the rat brain" - "The Hsp40 was highly concentrated in the PSD fraction, less abundant in the crude nuclear pellet (P1), and was barely detected in the synaptosome and synaptic plasma membrane (SM) fractions. The distribution of synaptophysin, a presynaptic marker in the synaptic vesicle membrane, was also compared with that of Hsp40. The distribution of the two proteins was different." Fig.8: "localization of Hsp40 immunoreactivity in the synaptic areas at an electron microscopic level" - "Postsynaptic structures but not presynaptic structures were stained (Fig. 8). PSDs were immunoreactive but rather weak compared to regions of subsynaptic web. Staining patterns of HSP70 and Hsp40 in the spine were similar" Fig.10: " Comparison of the distribution of Hsp40 and synaptophysin by double immunostaining and confocal microscopic examination" - "Synaptophysin immunoreactivity was distributed in a patch-like pattern in cultured neurons, to which Hsp40 was localized. Patchy stainings of synaptophysin may represent the localization of presynaptic terminals." - Note: this confirms synaptic localization of Dnajb1; Hsp40. Note: - The fractionation and EM data are not in agreement. Fractionation shows an exclusive localization of Dnajb1; Hsp40 in the PSD fraction whereas EM shows most abundant signals is other postsynaptic regions. I have annotated to the more conservative term 'postsynapse (GO:0098794)'.. Experimental description: - "Subcellular fractions of the brain were obtained from Wistar rats 6 weeks old, unless otherwise stated " - "For immunohistochemical examination at the light microscopic level, brains from Wistar rats....For immunoelectron microscopy, tissues were fixed..."
Gene products: Dnajb1

Annotated activities:
1. activity of Dnajb1 [cell fractionation, electron microscopy, immunodetection assay, qualitative western immunoblotting: PMID 9878698]
   occurs in: postsynapse (part of glutamatergic synapse (part of cerebral cortex)) [PMID 9878698]